# cytochrome aa3-600 menaquinol oxidase subunit IV
KEGG ortholog K02829
Symbol: qoxD
EC: 7.1.1.5

## Reactions catalysed
* 2 Menaquinol + Oxygen + n H+ <=> 2 Menaquinone + 2 H2O + n H+ (R09492)

## Pathways
* Oxidative phosphorylation (map00190)
* Metabolic pathways (map01100)

## Modules
* Cytochrome aa3-600 menaquinol oxidase (M00416)

## Functional classification
* Enzymes > 7. Translocases > 7.1  Catalysing the translocation of protons > 7.1.1  Linked to oxidoreductase reactions > 7.1.1.5  menaquinol oxidase (H+-transporting)

## Genes in model organisms
* Bacillus subtilis subsp. subtilis 168: qoxD

## Cross-references
* COG: COG3125
* GO: 0016676

## References
* Lemma E et al. Properties of the menaquinol oxidase (Qox) and of qox deletion mutants of Bacillus subtilis. Arch Microbiol 163:432-8 (1995) PMID:7575098
